cycloartenol 24-C-methyltransferase
EC 2.1.1.142
Class: Transferases > Transferring one-carbon groups > Methyltransferases
Systematic name: S-adenosyl-L-methionine:cycloartenol 24-C-methyltransferase
Also called: sterol C-methyltransferase

## Reaction
- S-adenosyl-L-methionine + cycloartenol = S-adenosyl-L-homocysteine + cyclolaudenol

## Reactions in KEGG
- S-Adenosyl-L-methionine + Cycloartenol <=> S-Adenosyl-L-homocysteine + Cyclolaudenol (R12458)

## Substrates
- S-adenosyl-L-methionine; cycloartenol

## Products
- S-adenosyl-L-homocysteine; cyclolaudenol

## Comment
- S-Adenosyl-L-methionine methylates the Si face of the 24(25)-double bond with elimination of a hydrogen atom from the pro-Z methyl group at C-25.

## History
- EC 2.1.1.142 created 2001, modified 2019

## References
- Mangla AT and Nes WD. Sterol C-methyl transferase from Prototheca wickerhamii mechanism, sterol specificity and inhibition. Bioorg Med Chem 8:925-36 (2000) PMID:10882005
